Resveratrol
Capra hircus, Comparative Toxicogenomics Database, MeSH D000077185

Resveratrol results in decreased expression of mRNA:
- BAX, GJA1, POU5F1, SLC2A1, STAT3 (PMID 24305840)

Resveratrol results in increased expression of mRNA:
- DDIT3, IGF1R, SLC2A1, SOD2, STAT3 (PMID 24305840)

Effects on cell and tissue processes:
- Resveratrol affects embryo development, in Embryonic Structures (PMID 24305840)
- Resveratrol affects glutathione metabolic process, in Oocytes, Cells, Cultured (PMID 24305840)
- Resveratrol affects reactive oxygen species metabolic process, in Oocytes, Cells, Cultured (PMID 24305840)
